Regulon: NrdR regulon
Species: Salmonella typhimurium LT2
Database: RegPrecise 3
Biological process: Ribonucleotide reductases
Effector: Deoxyribonucleotides
Regulator family: NrdR
Regulator locus tag: STM0415
Regulog: NrdR - Enterobacteriales
Regulator type: Transcription factor
Regulation mode: repressor
Size: 9 genes in 3 operons
Method: comparative genomics reconstruction; positions are relative to the first gene's start codon

Regulated operons:
Operon nrdA-nrdB-yfaE
  Sites: ACTCACCATATAGCGT at -136 (score 3.7); CCCCTATATATAGTAT at -104 (score 5.8)
  nrdA (STM2277): Ribonucleotide reductase of class Ia (aerobic), alpha subunit (EC 1.17.4.1)
  nrdB (STM2278): Ribonucleotide reductase of class Ia (aerobic), beta subunit (EC 1.17.4.1)
  yfaE (STM2279): ferredoxin
Operon nrdH-nrdI-nrdE-nrdF
  Sites: TTCCCATATCTTGTAT at -121 (score 4.7); CAACTACATCTAGTAT at -89 (score 5.5)
  nrdH (STM2805): Glutaredoxin-like protein NrdH, required for reduction of Ribonucleotide reductase class Ib
  nrdI (STM2806): Ribonucleotide reductase stimulatory protein NrdI
  nrdE (STM2807): Ribonucleotide reductase of class Ib (aerobic), alpha subunit (EC 1.17.4.1)
  nrdF (STM2808): Ribonucleotide reductase of class Ib (aerobic), beta subunit (EC 1.17.4.1)
Operon nrdD-nrdG
  Sites: TCACTACATATAGACT at -207 (score 4.5); ACCCAATATGTTGTAT at -177 (score 5)
  nrdD (STM4452): Ribonucleotide reductase of class III (anaerobic), large subunit (EC 1.17.4.2)
  nrdG (STM4451): Ribonucleotide reductase of class III (anaerobic), activating protein (EC 1.97.1.4)
